# Neutral sphingomyelinase coupling factors
Class: enzyme

Members:
1. embryonic ectoderm development: EED (embryonic ectoderm development)
2. neutral sphingomyelinase activation associated factor: NSMAF (neutral sphingomyelinase activation associated factor)